# G6PC1
Type: protein
Organism: Homo sapiens
Identifier: P35575
Protein name: Glucose-6-phosphatase catalytic subunit 1

Targets:
1. G6PC1 up-regulates the quantity of α-D-glucose (small molecule) by chemical modification. PMID 12093795
2. G6PC1 down-regulates the quantity of alpha-D-glucose 6-phosphate(2-) (small molecule) by chemical modification. PMID 12093795